Rbbp5 (MGI:MGI:1918367)
GO-CAM causal activity model. Organism: Mus musculus.

Annotated activities:
- Rbbp5 acts causally upstream of or within DNA damage response [sequence orthology: PMID 17500065]
- Rbbp5 has protein binding; input Kdm6a [physical interaction: PMID 23028370]
- Rbbp5 has protein binding; input Zfp335 [physical interaction: PMID 23178126]
- Rbbp5 has protein binding; input Uty [physical interaction: PMID 23028370]
Other statements:
- Rbbp5 (located in nucleus) [sequence orthology: PMID 17500065]
- Rbbp5 (part of histone methyltransferase complex) [sequence orthology: PMID 17500065]